SEC14L2 (SEC14 like lipid binding 2)
Homo sapiens, CollecTRI2

Regulator class: other regulator or complex
Content: signed links from curated resources and from text mining of abstracts (ExTRI2); counts in brackets are statements of an increase or a decrease

Targets with no sign in the literature, given a positive sign by the database's default rules (1):
- PSMB9 (proteasome 20S subunit beta 9): TRRUST; PMID 7699330
